MNXR174155: dolichyl-xylosyl-phosphate-protein xylosyltransferase

Reaction: D-Xylosylprotein + C80 dolichol phosphate = General-Protein-Substrates + dolichyl D-xylosyl phosphate
Not balanced or not checked.
Compounds:
- D-Xylosylprotein (MNXM726726; seedM:cpd12092), C9H14N2O7*2, charge 0, SMILES [*]NC(=O)[C@H](CO[C@@H]1OC[C@@H](O)[C@H](O)[C@H]1O)NC([*])=O
- C80 dolichol phosphate (MNXM731232; metacycM:CPD-17833), C80H131O4P, charge -2, SMILES CC(C)=CCC/C(C)=C/CC/C(C)=C/CC/C(C)=C\CC/C(C)=C\CC/C(C)=C\CC/C(C)=C\CC/C(C)=C\CC/C(C)=C\CC/C(C)=C\CC/C(C)=C\CC/C(C)=C\CC/C(C)=C\CC/C(C)=C\CC/C(C)=C\CCC(C)CCOP(=O)([O-])[O-]
- General-Protein-Substrates (MNXM733325; seedM:cpd27149), C4H5N2O3*4, charge 1, SMILES [*][NH2+][C@@H]([*])C(=O)N[C@@H]([*])C(=O)O[*]
- dolichyl D-xylosyl phosphate (MNXM735389; metacycM:CPD-175), C85H140O8P, charge -1, SMILES CC(C)=CCC/C(C)=C/CC/C(C)=C/CC/C(C)=C\CC/C(C)=C\CC/C(C)=C\CC/C(C)=C\CC/C(C)=C\CC/C(C)=C\CC/C(C)=C\CC/C(C)=C\CC/C(C)=C\CC/C(C)=C\CC/C(C)=C\CC/C(C)=C\CC[C@H](C)CCOP(=O)([O-])O[C@H]1OC[C@@H](O)[C@H](O)[C@H]1O
EC numbers: 2.4.2.33 (dolichyl-xylosyl-phosphate--protein xylosyltransferase)

The same reaction in each source database:
- ModelSEED rxn17623 (dolichyl-xylosyl-phosphate-protein xylosyltransferase; 2.4.2.33-RXN.c; dolichyl-D-xylosyl-phosphate:protein D-xylosyltransferase): General-Protein-Substrates + CPD-175 = D-Xylosylprotein + DOLICHOLP
